MNXR162939: reaction in the MetaNetX namespace

Reaction: Tetradecanoyl-ACP + 6 CO2 + 12 NADP(+) + 6 acyl carrier protein = Acetyl-[pcp] + 6 carboxyacetyl-[acyl-carrier protein] + 12 NADPH
Not balanced or not checked.
Compounds:
- Tetradecanoyl-ACP (MNXM1094278; biggM:tetacp)
- CO2 (MNXM13; chebi:16526), CO2, charge 0, SMILES O=C=O
- NADP(+) (MNXM5; chebi:58349), C21H25N7O17P3, charge -3, SMILES NC(=O)C1=CC=C[N+]([C@@H]2O[C@H](COP(=O)([O-])OP(=O)([O-])OC[C@H]3O[C@@H](N4C=NC5=C4N=CN=C5N)[C@H](OP(=O)([O-])[O-])[C@@H]3O)[C@@H](O)[C@H]2O)=C1
- acyl carrier protein (named as in the source reaction)
- Acetyl-[pcp] (MNXM727672; chebi:2410), C2H3OS*, charge 0, SMILES [*]SC(C)=O
- carboxyacetyl-[acyl-carrier protein] (MNXM731937; chebi:17330), C3H3O3S*, charge 0, SMILES [*]SC(=O)CC(=O)O
- NADPH (MNXM738702; chebi:57783), C21H26N7O17P3, charge -4, SMILES NC(=O)C1=CN([C@@H]2O[C@H](COP(=O)([O-])OP(=O)([O-])OC[C@H]3O[C@@H](N4C=NC5=C4N=CN=C5N)[C@H](OP(=O)([O-])[O-])[C@@H]3O)[C@@H](O)[C@H]2O)C=CC1

The same reaction in each source database:
- BiGG TETACP: 6 Acyl carrier protein + 6 CO2 CO2 + 12 Nicotinamide adenine dinucleotide phosphate + Tetradecanoyl-ACP = Acetyl-ACP + 6 Malonyl-[acyl-carrier protein] + 12 Nicotinamide adenine dinucleotide phosphate - reduced
